# Noonan syndrome
KEGG disease H01738
Category: Congenital malformation

Noonan syndrome (NS) is an autosomal dominant disorder characterised by short stature, craniofacial dysmorphism, congenital cardiac defects, cryptorchidism in men, coagulation defects, and neurocognitive delay. In addition, individuals with NS have an increased risk of developing cancer. NS is caused by germline mutations in genes that encode components or regulators of the Ras/MAPK pathway. Heterozygous, pathogenic variants in 9 known genes account for approximately 80% of cases. The most common gene associated with NS is PTPN11, which accounts for approximately 50% of all cases.

[Genes]
- (NS1) PTPN11 (protein tyrosine phosphatase non-receptor type 11)
- (NS2/10) LZTR1 (leucine zipper like post translational regulator 1)
- (NS3) KRAS (KRAS proto-oncogene, GTPase)
- (NS4) SOS1 (SOS Ras/Rac guanine nucleotide exchange factor 1)
- (NS5) RAF1 (Raf-1 proto-oncogene, serine/threonine kinase)
- (NS6) NRAS (NRAS proto-oncogene, GTPase)
- (NS7) BRAF (B-Raf proto-oncogene, serine/threonine kinase)
- (NS8) RIT1 (Ras like without CAAX 1)
- (NS9) SOS2 (SOS Ras/Rho guanine nucleotide exchange factor 2)
- (NS11) MRAS (muscle RAS oncogene homolog)
- (NS12) RRAS2 (RAS related 2)
- (NS13) MAPK1 (mitogen-activated protein kinase 1)
- (NS14) SPRED2 (sprouty related EVH1 domain containing 2)

[Pathways]
- MAPK signaling pathway (hsa04010)
- Ras signaling pathway (hsa04014)
- IGSF CAM signaling (hsa04517)

[Networks]
- MAPK signaling (nt06526)
- IgSF CAM signaling (nt06546)

[Parent group]
- Noonan syndrome and related disorders

[Classification]
- Human diseases in ICD-11 classification > 20 Developmental anomalies > Multiple developmental anomalies or syndromes > LD2F  Syndromes with multiple structural anomalies, without predominant body system involvement
- Pathway-based classification of diseases > Signal transduction > nt06526  MAPK signaling
- Pathway-based classification of diseases > Cellular process > nt06546  IgSF CAM signaling

[Cross-references]
- ICD-11: LD2F.15
- MeSH: D009634
- OMIM: 163950 605275 609942 610733 611553 613224 613706 615355 616559 616564 618499 618624 619087 619745

[References]
- Tartaglia M et al. Noonan syndrome and clinically related disorders. Best Pract Res Clin Endocrinol Metab 25:161-79 (2011) doi:10.1016/j.beem.2010.09.002
- Tartaglia M et al. Mutations in PTPN11, encoding the protein tyrosine phosphatase SHP-2, cause Noonan syndrome. Nat Genet 29:465-8 (2001) PMID:11704759 [NS1]
- Johnston JJ et al. Autosomal recessive Noonan syndrome associated with biallelic LZTR1 variants. Genet Med 20:1175-1185 (2018) PMID:29469822 [NS2]
- Schubbert S et al. Germline KRAS mutations cause Noonan syndrome. Nat Genet 38:331-6 (2006) PMID:16474405 [NS3]
- Roberts AE et al. Germline gain-of-function mutations in SOS1 cause Noonan syndrome. Nat Genet 39:70-4 (2007) PMID:17143285 [NS4]
- Pandit B et al. Gain-of-function RAF1 mutations cause Noonan and LEOPARD syndromes with hypertrophic cardiomyopathy. Nat Genet 39:1007-12 (2007) PMID:17603483 [NS5]
- Cirstea IC et al. A restricted spectrum of NRAS mutations causes Noonan syndrome. Nat Genet 42:27-9 (2010) PMID:19966803 [NS6]
- Sarkozy A et al. Germline BRAF mutations in Noonan, LEOPARD, and cardiofaciocutaneous syndromes: molecular diversity and associated phenotypic spectrum. Hum Mutat 30:695-702 (2009) PMID:19206169 [NS7]
- Aoki Y et al. Gain-of-function mutations in RIT1 cause Noonan syndrome, a RAS/MAPK pathway syndrome. Am J Hum Genet 93:173-80 (2013) PMID:23791108 [NS8]
- Yamamoto GL et al. Rare variants in SOS2 and LZTR1 are associated with Noonan syndrome. J Med Genet 52:413-21 (2015) PMID:25795793 [NS9 NS10]
- Higgins EM et al. Elucidation of MRAS-mediated Noonan syndrome with cardiac hypertrophy. JCI Insight 2:e91225 (2017) PMID:28289718 [NS11]
- Capri Y et al. Activating Mutations of RRAS2 Are a Rare Cause of Noonan Syndrome. Am J Hum Genet 104:1223-1232 (2019) PMID:31130282 [NS12]
- Motta M et al. Enhanced MAPK1 Function Causes a Neurodevelopmental Disorder within the RASopathy Clinical Spectrum. Am J Hum Genet 107:499-513 (2020) PMID:32721402 [NS13]
- Motta M et al. SPRED2 loss-of-function causes a recessive Noonan syndrome-like phenotype. Am J Hum Genet 108:2112-2129 (2021) PMID:34626534 [NS14]
